Possible Homo sapiens genes, matched automatically to the figure's text: VEGFA, PPP1CA, LSM2

Caption: The triangle and rectangles in the network correspond to miRNAs and pathways respectively. A. Glioma malignant progression associated miRNA-pathway network. A miRNA and pathway connected if the target genes of miRNA were enriched in the pathway under the significance level Pvalue <0.05. B. Hsa-miR-302b centered module of the glioma malignant progression associated miRNA-pathway crosstalk network. C. Cell cycle pathway that regulated by the glioma progression related miRNAs, in which the target genes of hsa-miR-302b were annotated. Target genes were marked with red node. D. Three modules (module 7, 13 and 102) of the miRNA-pathway crosstalk network, in which the miRNA target genes of the corresponding pathway were shown.
Paper: Dissecting dysfunctional crosstalk pathways regulated by miRNAs during glioma progression. Yunpeng Zhang, et al. Oncotarget. 2016 May 3;7(18):25769-25782. PMC5041942, F2
Pathway figure: Dissecting dysfunctional crosstalk pathways regulated by miRNAs during glioma progression.
